an alpha-D-mannosyl-(1<->6)-1D-myo-inositol-1-phospho-N-(2-hydroxy-very-long-chain fatty acyl)-(R)-4-hydroxysphingoid base (cpd39029) in ModelSEED biochemistry

formula C18H32NO18PR2, charge 0; SMILES *C(=O)C(O)[NH2+][C@@H](COP(=O)([O-])O[C@@H]1[C@H](O)[C@H](O)[C@@H](O)[C@H](O)[C@H]1O[C@H]1O[C@H](CO)[C@@H](O)[C@H](O)[C@@H]1O)[C@H](O)[C@@H](*)O

Synonyms: N-(2-hydroxy-very-long-chain fatty acyl)-phytosphingoid base-1-phospho-(6-O-alpha-D-mannosyl)-1D-myo-inositol (1-); mannosylinositol-1-phospho-N-(2-hydroxy-very-long-chain fatty acyl)-4R-hydroxysphingoid base(1-); mannosylinositol-1-phospho-N-(2-hydroxy-very-long-chain fatty acyl)-phytosphingoid base(1-)

ChEBI 155932

Formed in:
- GDP-mannose + an inositol-1-phospho-N-(2-hydroxy-very-long-chain fatty acyl)-4R-hydroxysphingoid base <=> GDP + an alpha-D-mannosyl-(1<->6)-1D-myo-inositol-1-phospho-N-(2-hydroxy-very-long-chain fatty acyl)-(R)-4-hydroxysphingoid base (rxn55068)
Consumed in:
- L-1-phosphatidyl-inositols + an alpha-D-mannosyl-(1<->6)-1D-myo-inositol-1-phospho-N-(2-hydroxy-very-long-chain fatty acyl)-(R)-4-hydroxysphingoid base <=> an alpha-D-mannosyl-6-(1D-myo-inositol phospho)-(1<->6)-1D-myo-inositol-1-phospho-N-(2-hydroxy-very-long-chain fatty acyl)-(R)-4-hydroxysphingoid base + a 1,2-diacyl-sn-glycerol (rxn55723)